EC 3.3.2.8: limonene-1,2-epoxide hydrolase (BRENDA) (part 1 of 2)
Reaction: 1,2-epoxymenth-8-ene + H2O = menth-8-ene-1,2-diol
Class: Hydrolases > Acting on ether bonds > Ether hydrolases
Synonyms: limonene oxide hydrolase, LEH, limonene-1,2-epoxide hydrolase, limonene 1,2-epoxide hydrolase, CH55-LEH, limA, Tomsk-LEH, Re-LEH, limonene epoxide hydrolase
KEGG pathways: Biosynthesis of secondary metabolites; Limonene and pinene degradation
MetaCyc pathways: limonene degradation I (D-limonene); limonene degradation II (L-limonene)

Protein:
- Rhodococcus erythropolis, Rhodococcus erythropolis DCL 14, Fusarium oxysporum, Fusarium oxysporum 152B, uncultured organism [Van der Werf 1999, Barbirato 1998, Zheng 2010, Molina 2015, Sun 2018]
- enzyme is induced if cells are grown on monoterpenes; Rhodococcus erythropolis [Van der Werf 1998]
- A0A0G3IAY2, A0A0G3ICV8; uncultured organism [Ferrandi 2015a, Ferrandi 2015b]
- limA (Q9ZAG3); Rhodococcus erythropolis, Rhodococcus erythropolis DCL14 [Arand 2003, Hou 2011, Li 2016, Rinaldi 2018, Hou 2012, Ferrandi 2015a, Ferrandi 2015b]
- limA (Q9ZAG3) (DCL14); Rhodococcus erythropolis, Rhodococcus erythropolis DCL14 [Hopmann 2005]

Reaction and mechanism:
- 1,2-epoxymenth-8-ene + H2O = menth-8-ene-1,2-diol (LEH mechanism, substrate specificity and stereoselectivity); Rhodococcus erythropolis, uncultured organism [Ferrandi 2015b]
- 1,2-epoxymenth-8-ene + H2O = menth-8-ene-1,2-diol (catalytic mechanism analyzed by quantum mechanics/molecular mechanics (QM/MM) calculations, computational model, overview. Enzyme LEH reacts by a single-step concerted general acid-catalyzed mechanism, which is distinct from the two-step general base-catalyzed mechanism typical for the alpha/beta-hydrolase class of EHs. Overall, this mechanism is very similar to a borderline-SN2-type mechanism leading to nucleophilic attack at the more substituted oxirane carbon atom. Thus, no enzyme-substrate intermediate is detected during the experiments); Rhodococcus erythropolis [Hou 2012]
- 1,2-epoxymenth-8-ene + H2O = menth-8-ene-1,2-diol (catalytic mechanism, quantum mechanics/molecular mechanics (QM/MM) free energy calculations for the reaction with molecular dynamics simulations); Rhodococcus erythropolis [Rinaldi 2018]
- 1,2-epoxymenth-8-ene + H2O = menth-8-ene-1,2-diol (catalyzes simultaneous sequential and enantioconvergent epoxide conversion); Rhodococcus erythropolis [Van der Werf 1999]
- 1,2-epoxymenth-8-ene + H2O = menth-8-ene-1,2-diol (mechanism involves a concerted general acid catalysis step involving the Asp101-Arg99-Asp132 triad. The water molecule acting as nucleophilic reagent moves to the more substituted oxirane carbon atom, its hydrogen atom transfers to Asp132, and hydroxyl attacks at C1. Meanwhile, Asp101 donates a proton to the epoxide oxygen opening the oxirane ring. This process has an energy barrier of 16.9 kcal/mol and an endothermicity of 8.2 kcal/mol, and yields (1R,2R,4S)-limonene-1,2-diol as product. Activation barriers of 16.9 and 25.1 kcal/mol are calculated at the B3LYP/6-31G(d,p)//CHARMM level for nucleophilic attack on the more and less substituted epoxide carbons, respectively); Rhodococcus erythropolis [Hou 2011]
- 1,2-epoxymenth-8-ene + H2O = menth-8-ene-1,2-diol (one-step mechanism); Rhodococcus erythropolis [Arand 2003]

Natural substrates and products:
- (1R,2S,4R)-limonene-1,2-epoxide + H2O -> (1S,2S,4R)-limonene-1,2-diol (product: optically pure, diastereomeric excess above 99%); Rhodococcus erythropolis [Van der Werf 1999]
- (1R,2S,4S)-limonene-1,2-epoxide + H2O -> (1R,2R,4S)-limonene-1,2-diol (product: optically pure, diastereomeric excess above 99%); Rhodococcus erythropolis [Van der Werf 1999]
- (1S,2R,4R)-limonene-1,2-epoxide + H2O -> (1S,2S,4R)-limonene-1,2-diol (product: optically pure, diastereomeric excess above 99%); Rhodococcus erythropolis [Van der Werf 1999]
- (1S2R4S)-limonene-1,2-epoxide + H2O -> (1R,2R,4S)-limonene-1,2-diol (product: optically pure, diastereomeric excess above 99%); Rhodococcus erythropolis [Van der Werf 1999]
- limonene-1,2-epoxide + H2O -> limonene-1,2-diol; Rhodococcus erythropolis, Rhodococcus erythropolis DCL14, uncultured organism [Hou 2011, Rinaldi 2018, Hou 2012, Ferrandi 2015a, Ferrandi 2015b]
- limonene-1,2-epoxide + H2O => limonene-1,2-diol (part of limonene degradation pathway which allows the organism to grow on limone as sole source of carbon and energy); Rhodococcus erythropolis, Rhodococcus erythropolis DCL14 [Hopmann 2005]

Substrates and products:
- commercially available cis/trans mixtures of (+)-limonene oxide (59:41 mixture of (1R,2S,4R) and (1S,2R,4R)) and (-)-limonene oxide (55:45 mixture of (1S,2R,4S) and (1R,2S,4S)) are dissolved in CH3CN and diluted with the appropriate LEH-containing buffer solution; Rhodococcus erythropolis, uncultured organism, Rhodococcus erythropolis DCL14 [Ferrandi 2015a]
- enantioselectivity and activity of limonene epoxide hydrolase, overview; Rhodococcus erythropolis, Rhodococcus erythropolis DCL14 [Li 2016]
- enzyme substrate specificity and stereospecificity, overview; Rhodococcus erythropolis [Ferrandi 2015b]
- proposed hydrolysis mechanism, the Asp101-Arg99-Asp132 triad with a water molecule is regarded as the active central, overview; Rhodococcus erythropolis, Rhodococcus erythropolis DCL14 [Hou 2012]
- stereochemistry and catalytic mechanism, overview; uncultured organism [Sun 2018]
- the mixture of cis (1R,2S,4R) and trans (1S,2R,4R) isomers of (+)-limonene-1,2-epoxide and the mixture of cis (1S,2R,4S) and trans (1R,2S,4S) isomers of (-)-limonene-1,2-epoxide are quantitatively converted into the diaxial (1S,2S,4R)- and (1R,2R,4S)-limonene-1,2-diols, respectively. Enzyme substrate specificity and stereospecificity, overview; uncultured organism [Ferrandi 2015b]
- (-)-limonene oxide + H2O -> (1R,2R,4S)-limonene-1,2-diol; uncultured organism [Ferrandi 2015a]
- (1R,2S)-1-methylcyclohexane oxide + H2O => (1S,2S)-1-methylcyclohexane-1,2-diol; Rhodococcus erythropolis [Hopmann 2005]
- (1R,2S,4R)-limonene-1,2-epoxide + H2O -> (1R,2S,4R)-limonene-1,2-diol; Rhodococcus erythropolis, uncultured organism [Ferrandi 2015b]
- (1R,2S,4R)-limonene-1,2-epoxide + H2O => (1S,2S,4R)-limonene-1,2-diol (the reaction mechanism involves epoxide protonation by Asp109, nucleophilic attack by water, and abstraction of a proton from water by Asp132. The isopropenyl group plays a crucial role because it restricts the half-chair conformation to one of the two possible helicities. In this conformation, attack on the different epoxide carbons will lead to either a chair-like or a twist-boat transition state structure, the latter resulting in a higher barrier. The regioselectivity is thus governed by conformational and not electronic factors); Rhodococcus erythropolis, Rhodococcus erythropolis DCL14 [Hopmann 2005]
- (1R,2S,4S)-limonene-1,2-epoxide + H2O => (1R,2R,4S)-limonene-1,2-diol (the reaction mechanism involves epoxide protonation by Asp109, nucleophilic attack by water, and abstraction of a proton from water by Asp132. The isopropenyl group plays a crucial role because it restricts the half-chair conformation to one of the two possible helicities. In this conformation, attack on the different epoxide carbons will lead to either a chair-like or a twist-boat transition state structure, the latter resulting in a higher barrier. The regioselectivity is thus governed by conformational and not electronic factors); Rhodococcus erythropolis, Rhodococcus erythropolis DCL14 [Hopmann 2005]
- (1S,2R)-1-methylcyclohexane oxide + H2O => (1R,2R)-1-methylcyclohexane-1,2-diol; Rhodococcus erythropolis [Hopmann 2005]
- (1S,2R,4R)-limonene-1,2-epoxide + H2O -> (1S,2R,4R)-limonene-1,2-diol; Rhodococcus erythropolis, uncultured organism [Ferrandi 2015b]
- (1S,2R,4R)-limonene-1,2-epoxide + H2O => (1S,2S,4R)-limonene-1,2-diol (the reaction mechanism involves epoxide protonation by Asp109, nucleophilic attack by water, and abstraction of a proton from water by Asp132. The isopropenyl group plays a crucial role because it restricts the half-chair conformation to one of the two possible helicities. In this conformation, attack on the different epoxide carbons will lead to either a chair-like or a twist-boat transition state structure, the latter resulting in a higher barrier. The regioselectivity is thus governed by conformational and not electronic factors); Rhodococcus erythropolis, Rhodococcus erythropolis DCL14 [Hopmann 2005]
- (1S,2R,4S)-limonene-1,2-epoxide + H2O => (1R,2R,4S)-limonene-1,2-diol (the reaction mechanism involves epoxide protonation by Asp109, nucleophilic attack by water, and abstraction of a proton from water by Asp132. The isopropenyl group plays a crucial role because it restricts the half-chair conformation to one of the two possible helicities. In this conformation, attack on the different epoxide carbons will lead to either a chair-like or a twist-boat transition state structure, the latter resulting in a higher barrier. The regioselectivity is thus governed by conformational and not electronic factors); Rhodococcus erythropolis [Hopmann 2005]
- (4R)-limonene-1,2-epoxide + H2O -> (4R)-limonene-1,2-diol; Rhodococcus erythropolis, uncultured organism [Ferrandi 2015b]
- (4R)-limonene-1,2-epoxide + H2O -> ? (the mixture of cis (1R,2S,4R) and trans (1S,2R,4R) isomers of (+)-limonene-1,2-epoxide and the mixture of cis (1S,2R,4S) and trans (1R,2S,4S) isomers of (-)-limonene-1,2-epoxide are quantitatively converted into the diaxial (1S,2S,4R)- and (1R,2R,4S)-limonene-1,2-diols, respectively. Cyclopentene-1,2-epoxide is no substrate for enzyme CH55-LEH. Enzyme substrate specificity and stereospecificity, overview); uncultured organism [Ferrandi 2015b]
- (4S)-limonene-1,2-epoxide + H2O -> (4S)-limonene-1,2-diol; Rhodococcus erythropolis, uncultured organism [Ferrandi 2015b]
- (4S)-limonene-1,2-epoxide + H2O -> ? (the mixture of cis (1R,2S,4R) and trans (1S,2R,4R) isomers of (+)-limonene-1,2-epoxide and the mixture of cis (1S,2R,4S) and trans (1R,2S,4S) isomers of (-)-limonene-1,2-epoxide are quantitatively converted into the diaxial (1S,2S,4R)- and (1R,2R,4S)-limonene-1,2-diols, respectively. Cyclopentene-1,2-epoxide is no substrate for enzyme CH55-LEH. Enzyme substrate specificity and stereospecificity, overview); uncultured organism [Ferrandi 2015b]
- 1,2-epoxy-2,6-dimethyl-5-heptene + H2O -> (2S)-2,6-dimethyl-5-hepten-1,2-diol; Rhodococcus erythropolis [Van der Werf 1999]
- 1,2-epoxy-2-methyl-6-heptene + H2O -> (2S)-2-methyl-6-heptene-1,2-diol; Rhodococcus erythropolis [Van der Werf 1999]
- 1,2-epoxy-2-methylheptane + H2O -> (2S)-2-methylheptane-1,2-diol; Rhodococcus erythropolis [Van der Werf 1999]
- 1,2-epoxy-3-benzyl-2-methylpropane + H2O -> (2S)-3-benzyl-2-methylpropane-1,2-diol; Rhodococcus erythropolis [Van der Werf 1999]
- 1-methylcyclohexene oxide + H2O -> (1S,2S)-1-methylcyclohexane-1,2-diol; Rhodococcus erythropolis [Van der Werf 1999]
- 1-methylcyclohexene oxide + H2O -> 1-methylcyclohexane-1,2-diol; Rhodococcus erythropolis, Rhodococcus erythropolis DCL14 [Hou 2012]
- 2 cyclohexene-1,2-epoxide + 2 H2O -> (S,S)-cyclohexane-1,2-diol + (R,R)-cyclohexane-1,2-diol (LEH is the catalyst in the hydrolytic desymmetrization of cyclohexene oxide with formation of (R,R)- and (S,S)-cyclohexene-1,2-diol. Wild-type LEH shows an enanioselectivity of 2% enantiomeric excess (S,S), analysis of (R,R)- and (S,S)-selective LEH mutant variants (80-94% enantiomeric excess)); Rhodococcus erythropolis, Rhodococcus erythropolis DCL14 [Li 2016]
- 2-butyloxirane + H2O -> hexane-1,2-diol; Rhodococcus erythropolis, uncultured organism [Ferrandi 2015b]
- 4-(1-methylethenyl)-cyclohexan-1,2-epoxide + H2O -> 4-(1-methylethenyl)-cyclohexan-1,2-diol; uncultured organism [Ferrandi 2015b]
- cycloheptene-1,2-epoxide + H2O -> cycloheptene-1,2-diol; Rhodococcus erythropolis, uncultured organism [Ferrandi 2015b]
- cyclohexene oxide + H2O -> (1S,2S)-trans cyclohexanediol + (1R,2R)-trans-cyclohexanediol; Rhodococcus erythropolis [Van der Werf 1999]
- cyclohexene oxide + H2O -> cyclohexane-1,2-diol; Rhodococcus erythropolis, Rhodococcus erythropolis DCL14 [Hou 2012]
- cyclohexene-1,2-epoxide + H2O -> (R1,R2)-cyclohexane-1,2-diol; uncultured organism [Sun 2018]
- cyclohexene-1,2-epoxide + H2O -> (S1,S2)-cyclohexane-1,2-diol; uncultured organism [Sun 2018]
- cyclohexene-1,2-epoxide + H2O -> cyclohexane-1,2-diol; Rhodococcus erythropolis, uncultured organism [Ferrandi 2015b]
- cyclohexene-1,2-epoxide + H2O -> cyclohexane-1,2-diol (0.25% activity compared to limonene-1,2-epoxide); Rhodococcus erythropolis, Rhodococcus erythropolis DCL14 [Rinaldi 2018]
- cyclopentene-1,2-epoxide + H2O -> (R1,R2)-cyclopentane-1,2-diol; uncultured organism [Sun 2018]
- cyclopentene-1,2-epoxide + H2O -> (S1,S2)-cyclopentane-1,2-diol; uncultured organism [Sun 2018]
- cyclopentene-1,2-epoxide + H2O -> cyclopentane-1,2-diol (low activity); Rhodococcus erythropolis, uncultured organism [Ferrandi 2015b]
- cyclopentene-oxide + H2O -> (R,R)-cyclopentene-1,2-diol + (S,S)-cyclopentene-1,2-diol (product: wild-type, 72% conversion, (R,R)-product with 14% enantiomeric excess); Rhodococcus erythropolis, Rhodococcus erythropolis DCL 14 [Zheng 2010]
- indene oxide + H2O -> indane-1,2-diol; Rhodococcus erythropolis, Rhodococcus erythropolis DCL14 [Van der Werf 1999, Hou 2012]
- limonene-1,2-epoxide + H2O -> (1R,2R,4S)-limonene-1,2-diol (enantiomeric mixtures of (+)-limone oxide, overview. Enzyme CH55-LEH prefers the cis form of (-)-limonene oxide); uncultured organism [Ferrandi 2015a]
- limonene-1,2-epoxide + H2O -> (1S,2S,4R)-limonene-1,2-diol (enantiomeric mixtures of (+)-limone oxide, overview. Enzyme Tomsk-LEH shows stereospecificity in the hydrolysis of cis/trans mixtures of (+)-limonene oxide by preferring the trans isomer); uncultured organism [Ferrandi 2015a]
- limonene-1,2-epoxide + H2O -> (1S,2S,4R)-limonene-1,2-diol + (1R,2R,4S)-limonene-1,2-diol (enantiomeric mixtures of (+)-limone oxide, overview. Re-LEH catalyzes the quantitative conversion of the (+)- and (-)-limonene oxide cis/trans mixtures into the respective diols, the (+)-enantiomer is the better substrate); Rhodococcus erythropolis, Rhodococcus erythropolis DCL14 [Ferrandi 2015a]
- limonene-1,2-epoxide + H2O -> limonene-1,2-diol (limonene-1,2-epoxide is not the natural substrate of CH55-LEH); uncultured organism [Ferrandi 2015b]
- limonene-1,2-epoxide + H2O -> limonene-1,2-diol (limonene-1,2-epoxide is not the natural substrate of Tomsk-LEH); Rhodococcus erythropolis, uncultured organism [Ferrandi 2015b]
- limonene-1,2-epoxide + H2O => limonene-1,2-diol; Rhodococcus erythropolis, Rhodococcus erythropolis DCL14 [Hopmann 2005]
- phenylethylenoxide + H2O -> 1-phenylethane-1,2-diol; Rhodococcus erythropolis, uncultured organism [Ferrandi 2015b]
- rac-1-methyl-7-oxabicyclo[4.1.0]heptane + H2O -> (1S,2S)-1-methylcyclohexane-1,2-diol + (1R,6S)-1-methyl-7-oxabicyclo[4.1.0]heptane (product: wild-type, 99% conversion, 19% enantiomeric excess for (1S,2S)-product); Rhodococcus erythropolis, Rhodococcus erythropolis DCL 14 [Zheng 2010]
- rac-2-(phenoxymethyl)oxirane + H2O -> (2S)-2-(phenoxymethyl)oxirane + (2R)-3-phenoxypropane-1,2-diol (product: wild-type, 33% conversion, 37% enantiomeric excess); Rhodococcus erythropolis, Rhodococcus erythropolis DCL 14 [Zheng 2010]
- S-(-)-limonene + H2O -> limonene-1,2-diol; Fusarium oxysporum, Fusarium oxysporum 152B [Molina 2015]
- styrene-7,8-oxide + H2O -> styrene-7,8-diol; Rhodococcus erythropolis [Arand 2003]

Inhibitors (-):
- hexanamide (competitive); Rhodococcus erythropolis [Arand 2003]
- Hexylamine (competitive); Rhodococcus erythropolis [Arand 2003]
- poly(ethylene glycol) (enzyme binding structure, overview); uncultured organism [Ferrandi 2015b]
- valpromide (binds at the active site, enzyme binding structure, overview); Rhodococcus erythropolis [Ferrandi 2015b]
- valpromide (enzyme binding structure, overview); uncultured organism [Ferrandi 2015b]
- valpromide (i.e. dipropylacetamide, competitive); Rhodococcus erythropolis [Arand 2003]

Ki:
- 0.035 mM for Hexylamine (pH 7.4, 1% ethanol in final assay mixture); Rhodococcus erythropolis [Arand 2003]
- 0.1 mM for valpromide (pH 7.4, 1% ethanol in final assay mixture); Rhodococcus erythropolis [Arand 2003]
- 2 mM for hexanamide (pH 7.4, 1% ethanol in final assay mixture); Rhodococcus erythropolis [Arand 2003]

KM:
- 1.4 mM for styrene-7,8-oxide (pH 7.4, mutant N55A); Rhodococcus erythropolis [Arand 2003]
- 1.4 mM for styrene-7,8-oxide (pH 7.4, wild-type); Rhodococcus erythropolis [Arand 2003]
- 13.09 mM for cyclohexene-1,2-epoxide (pH 7.4, 37°C, recombinant mutant T76K/L114V/I116V/N92K/F139V/L147F/S15D/A19K/L74F/M78F/E45D); Rhodococcus erythropolis [Li 2016]
- 14.41 mM for cyclohexene-1,2-epoxide (pH 7.4, 30°C, recombinant mutant T76K/L114V/I116V); Rhodococcus erythropolis [Li 2016]
- 15.44 mM for cyclohexene-1,2-epoxide (pH 7.4, 30°C, recombinant mutant T76K/L114V/I116V/N92K/F139V/L147F); Rhodococcus erythropolis [Li 2016]
- 16.06 mM for cyclohexene-1,2-epoxide (pH 7.4, 30°C, recombinant mutant S15P/M78F/N92K/F139V); Rhodococcus erythropolis [Li 2016]
- 16.1 mM for cyclohexene-1,2-epoxide (pH 7.4, 30°C, recombinant mutant T76K/L114V/I116V/N92K/F139V/L147F/S15D/A19K/L74F/M78F/E45D); Rhodococcus erythropolis [Li 2016]
- 16.97 mM for cyclohexene-1,2-epoxide (pH 7.4, 30°C, recombinant mutant S15P/M78F); Rhodococcus erythropolis [Li 2016]
- 19.41 mM for cyclohexene-1,2-epoxide (pH 7.4, 30°C, recombinant mutant T76K/L114V/I116V/N92K/F139V/L147F/S15D/A19K/L74F/M78F); Rhodococcus erythropolis [Li 2016]
- 3.7 mM for styrene-7,8-oxide (pH 7.4, mutant Y53F); Rhodococcus erythropolis [Arand 2003]
- 6.39 mM for cyclohexene-1,2-epoxide (pH 7.4, 30°C, recombinant mutant S15P/M78F/N92K/F139V/T76K/T85K/E45D/I80V/E124D); Rhodococcus erythropolis [Li 2016]
- 6.7 mM for cyclohexene-1,2-epoxide (pH 7.4, 30°C, recombinant wild-type enzyme); Rhodococcus erythropolis [Li 2016]
- 6.96 mM for cyclohexene-1,2-epoxide (pH 7.4, 37°C, recombinant mutant S15P/M78F/N92K/F139V/T76K/T85K/E45D/I80V/E124D); Rhodococcus erythropolis [Li 2016]
- 8.23 mM for cyclohexene-1,2-epoxide (pH 7.4, 30°C, recombinant mutant S15P/M78F/N92K/F139V/T76K/T85K); Rhodococcus erythropolis [Li 2016]

kcat:
- 0.002 s-1 for styrene-7,8-oxide (pH 7.4, mutant N55A); Rhodococcus erythropolis [Arand 2003]
- 0.176 s-1 for styrene-7,8-oxide (pH 7.4, mutant Y53F); Rhodococcus erythropolis [Arand 2003]
- 0.47 s-1 for styrene-7,8-oxide (pH 7.4, wild-type); Rhodococcus erythropolis [Arand 2003]
- 0.59 s-1 for cyclohexene-1,2-epoxide (pH 7.4, 30°C, recombinant mutant S15P/M78F/N92K/F139V/T76K/T85K); Rhodococcus erythropolis [Li 2016]
- 0.64 s-1 for cyclohexene-1,2-epoxide (pH 7.4, 30°C, recombinant mutant S15P/M78F/N92K/F139V/T76K/T85K/E45D/I80V/E124D); Rhodococcus erythropolis [Li 2016]
- 0.76 s-1 for cyclohexene-1,2-epoxide (pH 7.4, 30°C, recombinant mutant T76K/L114V/I116V/N92K/F139V/L147F); Rhodococcus erythropolis [Li 2016]
- 0.82 s-1 for cyclohexene-1,2-epoxide (pH 7.4, 30°C, recombinant mutant T76K/L114V/I116V/N92K/F139V/L147F/S15D/A19K/L74F/M78F); Rhodococcus erythropolis [Li 2016]
- 0.82 s-1 for cyclohexene-1,2-epoxide (pH 7.4, 30°C, recombinant wild-type enzyme); Rhodococcus erythropolis [Li 2016]
- 0.84 s-1 for cyclohexene-1,2-epoxide (pH 7.4, 30°C, recombinant mutant T76K/L114V/I116V/N92K/F139V/L147F/S15D/A19K/L74F/M78F/E45D); Rhodococcus erythropolis [Li 2016]
- 0.84 s-1 for cyclohexene-1,2-epoxide (pH 7.4, 37°C, recombinant mutant S15P/M78F/N92K/F139V/T76K/T85K/E45D/I80V/E124D); Rhodococcus erythropolis [Li 2016]
- 0.86 s-1 for cyclohexene-1,2-epoxide (pH 7.4, 30°C, recombinant mutant S15P/M78F/N92K/F139V); Rhodococcus erythropolis [Li 2016]
- 0.93 s-1 for cyclohexene-1,2-epoxide (pH 7.4, 37°C, recombinant mutant T76K/L114V/I116V/N92K/F139V/L147F/S15D/A19K/L74F/M78F/E45D); Rhodococcus erythropolis [Li 2016]
- 1.25 s-1 for cyclohexene-1,2-epoxide (pH 7.4, 30°C, recombinant mutant S15P/M78F); Rhodococcus erythropolis [Li 2016]
- 1.55 s-1 for cyclohexene-1,2-epoxide (pH 7.4, 30°C, recombinant mutant T76K/L114V/I116V); Rhodococcus erythropolis [Li 2016]

kcat/KM:
- 0.042 mM-1 s-1 for cyclohexene-1,2-epoxide (pH 7.4, 30°C, recombinant mutant T76K/L114V/I116V/N92K/F139V/L147F/S15D/A19K/L74F/M78F); Rhodococcus erythropolis [Li 2016]
- 0.049 mM-1 s-1 for cyclohexene-1,2-epoxide (pH 7.4, 30°C, recombinant mutant T76K/L114V/I116V/N92K/F139V/L147F); Rhodococcus erythropolis [Li 2016]
- 0.052 mM-1 s-1 for cyclohexene-1,2-epoxide (pH 7.4, 30°C, recombinant mutant T76K/L114V/I116V/N92K/F139V/L147F/S15D/A19K/L74F/M78F/E45D); Rhodococcus erythropolis [Li 2016]
- 0.054 mM-1 s-1 for cyclohexene-1,2-epoxide (pH 7.4, 30°C, recombinant mutant S15P/M78F/N92K/F139V); Rhodococcus erythropolis [Li 2016]
- 0.071 mM-1 s-1 for cyclohexene-1,2-epoxide (pH 7.4, 37°C, recombinant mutant T76K/L114V/I116V/N92K/F139V/L147F/S15D/A19K/L74F/M78F/E45D); Rhodococcus erythropolis [Li 2016]
- 0.072 mM-1 s-1 for cyclohexene-1,2-epoxide (pH 7.4, 30°C, recombinant mutant S15P/M78F/N92K/F139V/T76K/T85K); Rhodococcus erythropolis [Li 2016]
- 0.074 mM-1 s-1 for cyclohexene-1,2-epoxide (pH 7.4, 30°C, recombinant mutant S15P/M78F); Rhodococcus erythropolis [Li 2016]
- 0.1 mM-1 s-1 for cyclohexene-1,2-epoxide (pH 7.4, 30°C, recombinant mutant S15P/M78F/N92K/F139V/T76K/T85K/E45D/I80V/E124D); Rhodococcus erythropolis [Li 2016]
- 0.108 mM-1 s-1 for cyclohexene-1,2-epoxide (pH 7.4, 30°C, recombinant mutant T76K/L114V/I116V); Rhodococcus erythropolis [Li 2016]
- 0.121 mM-1 s-1 for cyclohexene-1,2-epoxide (pH 7.4, 37°C, recombinant mutant S15P/M78F/N92K/F139V/T76K/T85K/E45D/I80V/E124D); Rhodococcus erythropolis [Li 2016]
- 0.122 mM-1 s-1 for cyclohexene-1,2-epoxide (pH 7.4, 30°C, recombinant wild-type enzyme); Rhodococcus erythropolis [Li 2016]

Specific activity:
- 0.097 µmol/min/mg (Tomsk-LEH, substrate (+)-limonene oxide, pH 8.0, 20°C, non-optimized conditions); uncultured organism [Ferrandi 2015a]
- 0.157 µmol/min/mg (Tomsk-LEH, substrate (+)-limonene oxide, pH 8.0, 30°C, optimized conditions); uncultured organism [Ferrandi 2015a]
- 0.23 µmol/min/mg (CH55-LEH , substrate (-)-limonene oxide, pH 8.0, 20°C, non-optimized conditions); uncultured organism [Ferrandi 2015a]
- 1.33 µmol/min/mg (CH55-LEH , substrate (-)-limonene oxide, pH 8.0, 50°C, optimized conditions); uncultured organism [Ferrandi 2015a]
- 1.85 µmol/min/mg (Re-LEH , substrate (-)-limonene oxide, pH 8.0, 20°C, non-optimized conditions); Rhodococcus erythropolis [Ferrandi 2015a]
- 13.95 µmol/min/mg (Re-LEH , substrate (+)-limonene oxide, pH 8.0, 50°C, optimized conditions); Rhodococcus erythropolis [Ferrandi 2015a]
- 3.17 µmol/min/mg (Re-LEH , substrate (-)-limonene oxide, pH 8.0, 50°C, optimized conditions); Rhodococcus erythropolis [Ferrandi 2015a]
- 6.18 µmol/min/mg (Re-LEH , substrate (+)-limonene oxide, pH 8.0, 20°C, non-optimized conditions); Rhodococcus erythropolis [Ferrandi 2015a]
- 85.1 µmol/min/mg; Rhodococcus erythropolis [Van der Werf 1998]
- 85.1 µmol/min/mg (with (1R,2S,4R)-limonene-1,2-epoxide as substrate); Rhodococcus erythropolis [Van der Werf 1999]

Function:
- quantum mechanics/molecular mechanics (QM/MM) free energy calculations for the reaction with molecular dynamics simulations of the enzyme internal dynamics, and the calculation of binding affinities (using the WaterSwap method) for various representatives of the enzyme conformational ensemble, show that the presence of natural or non-natural substrates differentially modulates the dynamic and catalytic behavior of LEH. The cross-talk between the protein and the ligands favors the selection of specific substrate-dependent interactions in the binding site, priming reactive complexes to select different preferential reaction pathways. LEH substrate binding pocket structure, LEH forms a stable homodimer, and each monomer can bind a substrate molecule within its catalytic pocket, overview. Crucial role of monomer-monomer interactions in stabilizing and tuning LEH dynamics and stability. Hydrolysis by LEH occurs via a complex mechanism, the Asp101-Arg99-Asp132 triad drives a concerted reaction involving the deprotonation of a water molecule by Asp132, the nucleophilic attack of the resulting hydroxide ion on the epoxide and protonation of the oxirane ring by the protonated Asp101 (specifically labeled Ash101). Arg99 is strongly associated through hydrogen bonds and electrostatic interactions with both Asp101 and Asp132 and even if it is not directly involved in the reaction mechanism, its mutation results in a deactivated enzyme. This complex picture is completed by the proper positioning and activation of the nucleophilic water by the H-bond network formed by Asn55 and Tyr53 (and Asp132 itself). In the model, the side chains of the residues of the catalytic triad, the water molecule and the epoxide are included in the QM region. The opening of the epoxide can result from the attack on either of the two carbon atoms of the LEO oxirane ring. Experimental evidence indicates that the water molecule privileges the attack on the more substituted C1 atom; Rhodococcus erythropolis [Rinaldi 2018]
- reaction quantum mechanics/molecular mechanics (QM/MM) calculations, molecular dynamics simulations and active site structures of wild-type and mutant enzymes, overview. Rhodococcus erythropolis DCL14 LEH has the exceptionally low molecular mass of 16 kDa, which is too small to contain any of the highly conserved motifs of the catalytic triad used by alpha/beta-hydrolase folded EHs. LEH has a narrow substrate range compared to other EHs; Rhodococcus erythropolis [Hou 2012]
- structural and computational insight into the catalytic mechanism of limonene epoxide hydrolase variants in stereoselective transformations, molecular dynamics simulations; uncultured organism [Sun 2018]
- the N-terminal extension of Re-LEH involved in the intersubunit interface which increases the buried surface area. The LEH monomer fold contains a curved six-stranded mixed beta-sheet, with three alpha-helices packed onto its concave side to form the active site pocket. Active site structure, overview; Rhodococcus erythropolis [Ferrandi 2015b]
- the enzyme's catalytic mechanism is different from that of the epoxide hydrolases, EHs, belonging to the alpha/beta-hydrolase superfamily. The LEH enzyme active site contains three residues (Asp101, Arg99, and Asp132) that act in a concerted fashion to activate a water molecule which is able to open the epoxide ring without the formation of a covalently bound alkyl-enzyme intermediate. Importance of the catalytic Asp80 residues for the enzymatic activity of Tomsk-LEH. The LEH substrate binding pocket appears to have high affinity for polar molecules and additional electron density is observed in the active site pocket in the different LEH structure. Active site structure, overview; uncultured organism [Ferrandi 2015b]
- the enzyme's catalytic mechanism is different from that of the epoxide hydrolases, EHs, belonging to the alpha/beta-hydrolase superfamily. The LEH enzyme active site contains three residues (Asp101, Arg99, and Asp132) that act in a concerted fashion to activate a water molecule which is able to open the epoxide ring without the formation of a covalently bound alkyl-enzyme intermediate. Importance of the catalytic Asp82 residues for the enzymatic activity of CH55-LEH. The LEH substrate binding pocket appears to have high affinity for polar molecules and additional electron density is observed in the active site pocket in the different LEH structure. Active site structure, overview; uncultured organism [Ferrandi 2015b]
- malfunction (replacement of th catalytic aspartic acid residue to alanine (D82A) completely abolishes activity towards the tested substrates cyclohexene epoxide and (+)-limonene epoxide); uncultured organism [Ferrandi 2015b]
- malfunction (replacement of the catalytic aspartic acid residue to alanine (D80A) completely abolishes activity towards the tested substrates cyclohexene epoxide and (+)-limonene epoxide); uncultured organism [Ferrandi 2015b]
- physiological function (epoxide hydrolases (EHs) catalyze the hydrolysis of epoxides to vicinal diols. EHs are found in all types of living organisms, including mammals, invertebrates, plants, bacteria and fungi. They have three main functions: detoxification, metabolism, and synthesis of signaling molecules); Rhodococcus erythropolis [Hou 2012]
- physiological function (limonene-1,2-epoxide hydrolases (LEHs), a subset of the epoxide hydrolase family, present interesting opportunities for the mild, regio- and stereo- selective hydrolysis of epoxide substrates. LEHs show moderate enantioselectivity for non-natural ligands, combined with narrow substrate specificity); Rhodococcus erythropolis [Rinaldi 2018]

References:
[Van der Werf 1999] Van der Werf, M.J.; Orru, R.V.A.; Overkamp, K.M.; Swarts, H.J.; Ospiran, I.; Steinreiber, A.; de Bont, J.A.M.; Faber, K. Substrate specificity and stereospecificity of limonene-1,2-epoxide hydrolase from Rhodococcus erythropolis DCL14; an enzyme showing sequential and enantioconvergent substrate conversion (1999), Appl. Microbiol. Biotechnol., 52, 380-385.
[Barbirato 1998] Barbirato, F.; Verdoes, J.C.; de Bont, J.A.M.; van der Werf, M.J. The Rhodococcus erythropolis DCL14 limonene-1,2-epoxide hydrolase gene encodes an enzyme belonging to a novel class of epoxide hydrolases (1998), FEBS Lett., 438, 293-296.
[Van der Werf 1998] Van der Werf, M.J.; Overkamp, K.M.; de Bont, J.A.M. Limonene-1,2-epoxide hydrolase from Rhodococcus erythropolis DCL14 belongs to a novel class of epoxide hydrolases (1998), J. Bacteriol., 180, 5052-5057.
[Arand 2003] Arand, M.; Hallberg, B.M.; Zou, J.; Bergfors, T.; Oesch, F.; Van Der Werf, M.J.; De Bont, J.A.M.; Jones, T.A.; Mowbray, S.L. Structure of Rhodococcus erythropolis limonene-1,2-epoxide hydrolase reveals a novel active site (2003), EMBO J., 22, 2583-2592.
[Hopmann 2005] Hopmann, K.H.; Hallberg, B.M.; Himo, F. Catalytic mechanism of limonene epoxide hydrolase, a theoretical study (2005), J. Am. Chem. Soc., 127, 14339-14347.
[Hou 2011] Hou, Q.Q.; Sheng, X.; Wang, J.H.; Liu, Y.J.; Liu, C.B. QM/MM study of the mechanism of enzymatic limonene 1,2-epoxide hydrolysis (2011), Biochim. Biophys. Acta, 1824, 263-268.
[Zheng 2010] Zheng, H.; Reetz, M.T. Manipulating the stereoselectivity of limonene epoxide hydrolase by directed evolution based on iterative saturation mutagenesis (2010), J. Am. Chem. Soc., 132, 15744-15751.
[Molina 2015] Molina, G.; Bution, M.L.; Bicas, J.L.; Dolder, M.A.; Pastore, G.M. Comparative study of the bioconversion process using R-(+)- and S-(-)-limonene as substrates for Fusarium oxysporum 152B (2015), Food Chem., 174, 606-613.
[Li 2016] Li, G.; Zhang, H.; Sun, Z.; Liu, X.; Reetz, M. Multiparameter optimization in directed evolution engineering thermostability, enantioselectivity, and activity of an epoxide hydrolase (2016), ACS Catal., 6, 3679-3687 .
[Rinaldi 2018] Rinaldi, S.; Van Der Kamp, M.; Ranaghan, K.; Mulholland, A.; Colombo, G. Understanding complex mechanisms of enzyme reactivity the case of limonene-1,2-epoxide hydrolases (2018), ACS Catal., 8, 5698-5707 .
[Hou 2012] Hou, Q.Q.; Sheng, X.; Wang, J.H.; Liu, Y.J.; Liu, C.B. QM/MM study of the mechanism of enzymatic limonene 1,2-epoxide hydrolysis (2012), Biochim. Biophys. Acta, 1824, 263-268 .
[Ferrandi 2015a] Ferrandi, E.; Marchesi, C.; Annovazzi, C.; Riva, S.; Monti, D.; Wohlgemuth, R. Efficient epoxide hydrolase catalyzed resolutions of (+)- and (-)-cis/trans-limonene oxides (2015), ChemCatChem, 7, 3171-3178 .
[Ferrandi 2015b] Ferrandi, E.E.; Sayer, C.; Isupov, M.N.; Annovazzi, C.; Marchesi, C.; Iacobone, G.; Peng, X.; Bonch-Osmolovskaya, E.; Wohlgemuth, R.; Littlechild, J.A.; Monti, D. Discovery and characterization of thermophilic limonene-1,2-epoxide hydrolases from hot spring metagenomic libraries (2015), FEBS J., 282, 2879-2894 .
[Sun 2018] Sun, Z.; Wu, L.; Bocola, M.; Chan, H.C.S.; Lonsdale, R.; Kong, X.D.; Yuan, S.; Zhou, J.; Reetz, M.T. Structural and computational insight into the catalytic mechanism of limonene epoxide hydrolase mutants in stereoselective transformations (2018), J. Am. Chem. Soc., 140, 310-318 .